MNXR143190: Lysophospholipase L (acyl-glycerophosphoglycerol)

Reaction: 36 hexadecanoate (MNXM108) + 100 sn-glycero-3-phospho-(1'-rac-glycerol) (MNXM1106891) + 7 (9Z)-hexadecenoate (MNXM1107900) + 50 (9Z)-octadecenoate (MNXM1364393) + 5 (9E)-tetradecenoic acid (MNXM1364443) + 2 tetradecanoate (MNXM314) = 2 Acyl-glycerophosphoglycerol (E.coli) (MNXM4433) + 100 H2O (WATER)
Not balanced or not checked.

The same reaction in each source database:
- BiGG LPLIPA1 (Lysophospholipase L (acyl-glycerophosphoglycerol)): Glycerophosphoglycerol + H+ + 0.36 Hexadecanoate (n-C16:0) + 0.07 Hexadecenoate (n-C16:1) + 0.5 Octadecenoate (n-C18:1) + 0.02 Tetradecanoate (n-C14:0) + 0.05 Tetradecenoate (n-C14:1) = H2O H2O + 0.02 Acyl-glycerophosphoglycerol  (E.coli)
